Decreased, intracellular serotonin
Key event 1323, AOP-Wiki

Level of organisation: Molecular
Upstream events: Decreased, serotonin transporter activity
Downstream events: Decreased, packaged serotonin

Part of:
- Network of SSRIs (selective serotonin reuptake inhibitors) (AOP 214, as key event)
- Mental stress to depression (AOP 221, as key event)
- Mental stress to agitation (AOP 222, as key event)
- SSRI (Selective serotonin reuptake inhibitor) to hypertension (AOP 226, as key event)